Organism: Homo sapiens
Modification: phosphorylation

Substrates and sites (the sources may list a subunit or partner of the modifying enzyme):
AR: Ser516 [SIGNOR; PMID 21157430]
E2F1: Ser403 [HPRD, KEA, PhosphoSite, SIGNOR, Sparser, phosphoELM; PMID 10428966, 17050006]
ESR1: Ser118 [SIGNOR; PMID 10949034]
NR5A1: Ser203 [SIGNOR; PMID 17901130]
POLR2A: Ser1619 [SIGNOR; PMID 14662762, 24746699]; Ser1626 [SIGNOR; PMID 14662762, 24746699]; Ser1647 [SIGNOR; PMID 14662762, 24746699]; Ser1654 [SIGNOR; PMID 14662762, 24746699]; Ser1668 [SIGNOR; PMID 14662762, 24746699]; Ser1675 [SIGNOR; PMID 14662762, 24746699]; Ser1696 [SIGNOR; PMID 14662762, 24746699]; Ser1717 [SIGNOR; PMID 14662762, 24746699]; Ser1724 [SIGNOR; PMID 14662762, 24746699]; Ser1738 [SIGNOR; PMID 14662762, 24746699]; Ser1766 [SIGNOR; PMID 14662762, 24746699]; Ser1787 [SIGNOR; PMID 14662762, 24746699]; Ser1864 [SIGNOR; PMID 14662762, 24746699]; Ser1871 [SIGNOR; PMID 14662762, 24746699]; Ser1882 [SIGNOR; PMID 14662762, 24746699]; Ser1892 [SIGNOR; PMID 14662762, 24746699]; Ser1899 [SIGNOR; PMID 14662762, 24746699]; Ser1913 [SIGNOR; PMID 14662762, 24746699]; Ser1920 [SIGNOR; PMID 14662762, 24746699]; Ser1927 [SIGNOR; PMID 14662762, 24746699]; Ser1934 [SIGNOR; PMID 14662762, 24746699]; Ser1944 [SIGNOR; PMID 14662762, 24746699]; Ser1951 [SIGNOR; PMID 14662762, 24746699]
RARA: Ser77 [RLIMS-P, SIGNOR; PMID 11955452, 16275922, 9230306]

Enzyme: GTF2H2C+2
Protein name: General transcription factor IIH subunit 2-like protein